Organism: Beauveria bassiana ARSEF 2860
Core enzymes: PKS-NRPS

Genes, in cluster order
- tenR (BBA_07334; EJP63690.1; 875 aa, -): transcription factor TenR
- tenA (BBA_07335; EJP63691.1; 508 aa, +): cytochrome P450 monooxygenase TenA
- tenB (BBA_07336; EJP63692.1; 538 aa, -): cytochrome P450 monooxygenase TenB
- tenC (BBA_07337; EJP63693.1; 388 aa, -): trans-acting enoylreductase TenC
- tenS (BBA_07338; EJP63694.1; 4235 aa, +): polyketide synthase-nonribosomal peptide synthetase TenS
- BBA_07339 (EJP63695.1; 764 aa, -): transcription factor BBA_07339
- BBA_07340 (EJP63696.1; 420 aa, +): major facilitator superfamily transporter BBA_07340

References: PMID 17216664, doi:10.1002/cbic.200600398

The cluster makes tenellin (FunBGCs FBGC00283).